Pathway: L-methionine biosynthesis via de novo pathway
Organism: Streptococcus pneumoniae serotype 19F (strain G54)

Class: Amino-acid biosynthesis

Sub-pathway: L-methionine from L-homocysteine (MetE route)
Step 1 of 1: 5-methyltetrahydropteroyltriglutamate--homocysteine methyltransferase, gene metE (SPG_0534), UniProt B5E298, EC 2.1.1.14
  5-methyltetrahydropteroyltri-L-glutamate + L-homocysteine = tetrahydropteroyltri-L-glutamate + L-methionine [RHEA:21196]
  Cofactors: Zn(2+)
  Function: Catalyzes the transfer of a methyl group from 5-methyltetrahydrofolate to homocysteine resulting in methionine formation.
  Evidence for the pathway: by sequence model

Sub-pathway: O-acetyl-L-homoserine from L-homoserine
Step 1 of 1: Homoserine O-acetyltransferase, gene metAA (SPG_1502), UniProt B5E6L9, EC 2.3.1.31
  L-homoserine + acetyl-CoA = O-acetyl-L-homoserine + CoA [RHEA:13701]
  Location: Cytoplasm
  Evidence for the pathway: by sequence model
